An enzyme class
Reactions measured:
- H2O + 4-Methylumbelliferyl-beta-N-acetylglucosaminide <-> 4-Methylumbelliferone + N-Acetyl-beta-D-glucosamine
- H2O + 4-Methylumbelliferyl-2-deoxy-2-difluoroacetamido-beta-D-glucopyranoside <-> 4-Methylumbelliferone + 2-Deoxy-2-difluoroacetamido-beta-D-glucopyranoside
- H2O + 4-Methylumbelliferyl-2-deoxy-2-fluoroacetamido-beta-D-glucopyranoside <-> 4-Methylumbelliferone + 2-Deoxy-2-fluoroacetamido-beta-D-glucopyranoside

EC 3.2.1.96, mannosyl-glycoprotein endo-beta-N-acetylglucosaminidase (SABIO-RK enzyme)
Other names: glycopeptide-D-mannosyl-N4-(N-acetyl-D-glucosaminyl)2-asparagine 1,4-N-acetyl-beta-glucosaminohydrolase; N,N'-diacetylchitobiosyl beta-N-acetylglucosaminidase; endo-beta-N-acetylglucosaminidase; mannosyl-glycoprotein endo-beta-N-acetylglucosamidase; di-N-acetylchitobiosyl beta-N-acetylglucosaminidase; endo-beta-acetylglucosaminidase; endo-beta-(1->4)-N-acetylglucosaminidase; mannosyl-glycoprotein 1,4-N-acetamidodeoxy-beta-D-glycohydrolase; endoglycosidase S; endo-N-acetyl-beta-D-glucosaminidase; endo-N-acetyl-beta-glucosaminidase; endo-beta-N-acetylglucosaminidase D; endo-beta-N-acetylglucosaminidase F; endo-beta-N-acetylglucosaminidase H; endo-beta-N-acetylglucosaminidase L; glycopeptide-D-mannosyl-4-N-(N-acetyl-D-glucosaminyl)2-asparagine 1,4-N-acetyl-beta-glucosaminohydrolase; endoglycosidase H
Class: Hydrolases > Glycosidases > Hydrolysing O-glycosyl compounds